MNXR97188: decaprenylphosphoryl ribose phosphate dephosphatase

Reaction: trans,octa-cis-decaprenylphospho-beta-D-ribofuranose 5-phosphate + H2O = Decaprenylphosphoryl-beta-D-5-ribose + phosphate
Not balanced or not checked.
Compounds:
- trans,octa-cis-decaprenylphospho-beta-D-ribofuranose 5-phosphate (MNXM1364645; chebi:66937), C55H89O11P2, charge -3, SMILES CC(C)=CCC/C(C)=C/CC/C(C)=C\CC/C(C)=C\CC/C(C)=C\CC/C(C)=C\CC/C(C)=C\CC/C(C)=C\CC/C(C)=C\CC/C(C)=C\COP(=O)([O-])O[C@@H]1O[C@H](COP(=O)([O-])[O-])[C@@H](O)[C@H]1O
- H2O (WATER; mnx:WATER), H2O, charge 0, SMILES [H]O[H]
- Decaprenylphosphoryl-beta-D-5-ribose (MNXM92250; biggM:decdr_tb)
- phosphate (MNXM9; chebi:43474), HO4P, charge -2, SMILES [H]OP(=O)([O-])[O-]

The same reaction in each source database:
- BiGG DCPDPP: Phosphate + Decaprenylphosphoryl-beta-D-5-ribose = H2O H2O + Decaprenylphosphoryl-beta-D-5-phosphoribose
- ModelSEED rxn10786 (decaprenylphosphoryl ribose phosphate dephosphatase; DCPDPP): H2O + decaprenylphosphoryl-beta-D-5-phosphoribose = Phosphate + decaprenylphosphoryl-beta-D-5-ribose
